Reaction catalysed:
- oxaloacetate + H2O = oxalate + acetate + H(+)
Rhea reactions: oxaloacetate + H2O = oxalate + acetate + H(+) (RHEA:24432)
Cofactors recorded on its proteins: Mg(2+) (1), Mn(2+) (1), Fe(2+) (1), Co(2+) (1)

Swiss-Prot proteins (1 in 1 organisms):
- Dianthus caryophyllus (Carnation) (Clove pink): PDP (Q05957)

This is EC 3.7.1.1, oxaloacetase.
Other names: oxalacetic hydrolase
Class: Hydrolases (EC 3.-.-.-) > Acting on carbon-carbon bonds (EC 3.7.-.-) > In ketonic substances (EC 3.7.1.-)
